Assembly of the ORC complex at the origin of replication

Organism: Homo sapiens
Source: Reactome R-HSA-68616

Part of: Assembly of the pre-replicative complex

Human ORC1 can associate with DNA origin of replication sites independently of other origin of replication complex (ORC) subunits (Hoshina et al. 2013; Eladl et al. 2021). ORC1 localizes to condensed chromosomes during early mitosis (M phase) and serves as a nucleating center for the assembly of the ORC and, subsequently, the pre-replication complex. ORC1 remains associated with late replication origins throughout late G1. Upon S phase entry, ORC1 undergoes ubiquitin-mediated degradation, leading to dissociation of the ORC from chromatin (Kara et al. 2015).
Most human replication origins contain guanine (G)-rich sequences which may form G-quadruplex (G4) structures (Besnard et al. 2012) and these G4 structures may mediate the recognition of replication origins by ORC1 (Hoshina et al. 2013; Eladl et al. 2021). Besides binding to nucleosome-free replication origin DNA, ORC1 interacts with neighboring nucleosomes (Hizume et al. 2013), in particular with nucleosomes containing histone H4 dimethylated at lysine 21 (H4K20me2 mark), which is enriched at replication origins. Binding of ORC1 to H4K20me2 facilitates ORC1 binding to replication origins and ORC chromatin loading (Kuo et al. 2012, Zhang et al. 2015).
ORC1 binding sites are universally associated with transcription start sites (TSSs) of coding and non-coding RNAs. Replication origins associated with moderate to high transcription level TSSs (belonging to coding RNAs) fire in early S phase, while those associated with low transcription level TSSs (belonging to non-coding RNAs) fire throughout the S phase (Dellino et al. 2013).
ORC2 forms a heterodimer with ORC3, which is a prerequisite for the association of ORC5 and, subsequently, ORC4 (Ranjan and Gossen 2006; Siddiqui and Stillman 2007). ORC1 binds to the ORC(2-5) complex in the nucleus to form a stable ORC(1-5) complex (Radichev et al. 2006; Ghosh et al. 2011). ORC1 is necessary for the association of the ORC(2-5) complex to chromatin (Radichev et al. 2006). The ORC(2-5) complex exhibits a tightly autoinhibited conformation, with the winged-helix domain (WHD) of ORC2 completely blocking the central DNA-binding channel. Binding of ORC1 remodels the WHD of ORC2, moving it away from the central channel and partially relieving the autoinhibition (Cheng et al. 2020, Jaremko et al. 2020). ORC6 associates with the ORC(1-5) complex to form the ORC(1-6) complex (Ghosh et al. 2011). The association of ORC6 with the ORC(1-5) complex is weak and it frequently does not co-immunoprecipitate with the other ORC(1-5) subunits. ORC4 is the only ORC(1-5) subunit that was shown to directly bind to ORC6 (Radichev et al. 2006). Some ORC6 mutations reported in Meier-Gorlin syndrome were shown to interfere with ORC6 incorporation into the ORC (Balasov et al. 2015).
PMID: 24003239, 32808929, 33298899, 17716973, 21555516, 23187890, 25689043, 16549788, 23795651, 33801762, 16762929, 26139588, 22751019, 25784553, 22398447

Steps in order:

Step 1: ORC2 binds ORC3
ORC2 forms a heterodimer with ORC3, which is a prerequisite for the association of other ORC subunits (Ranjan and Gossen 2006).
Inputs: Orc3 + Orc2
Outputs: ORC2:ORC3
Location: nucleoplasm
Where:
  ORC2:ORC3 = complex of Orc3, Orc2
PMID: 16549788
Leads to: step 2

Step 2: ORC5 binds ORC2:ORC3
ORC5 forms a heterotrimer with ORC2 and ORC3. ATP is not required for the formation of this complex nor for its maintenance (Ranjan and Gossen 2006; Siddiqui and Stillman 2007).
Inputs: ORC2:ORC3 + Orc5
Outputs: ORC2:ORC3:ORC5
Location: nucleoplasm
Where:
  ORC2:ORC3:ORC5 = complex of ORC2:ORC3, Orc5
PMID: 17716973, 16549788
Leads to: step 3

Step 3: Formation of ORC(2-5) complex
ORC4 forms a complex with the heterotrimer of ORC2, ORC3 and ORC5. The presence of ATP is required for the formation of this complex (Ranjan and Gossen 2006; Siddiqui and Stillman 2007).
While ORC2 (Radichev et al. 2006) and ORC3 (Brand et al. 2007) both possess a nuclear localization signal (NLS), no nuclear localization signal has been reported in ORC4 nor ORC5. ORC2 and ORC3 are known to associate both in the cytosol and in the nucleus (Brand et al. 2007). It is plausible that the ORC(2-5) complex forms in the cytosol and then translocates to the nucleus (Ohta et al. 2003, Ghosh et al. 2011), but additional experimental evidence is needed.
The ORC(2-5) complex exhibits a tightly autoinhibited conformation, with the winged-helix domain (WHD) of ORC2 completely blocking the central DNA-binding channel (Cheng et al. 2020, Jaremko et al. 2020).
Inputs: Orc4 + ORC2:ORC3:ORC5
Outputs: ORC(2-5)
Location: nucleoplasm
Activated by: ATP
Where:
  ORC(2-5) = complex of Orc4, ORC2:ORC3:ORC5
PMID: 12909626, 33298899, 32808929, 17716973, 21555516, 16549788, 17680271, 16762929
Leads to: step 9

Step 4: ORC6 binds KPNA1 or KPNA6
ORC6 binds to importin alpha family members KPNA1 and KPNA6, in complex with the importin beta (KPNB1). Phosphorylation of ORC6 at threonine residue 195 (T195) is not a pre-requisite for binding to KPNA1/KPNA6 although it does facilitate translocation of ORC6 to the nucleus (Ghosh et al. 2011).
Inputs: Orc6 + KPNA1,KPNA6:KPNB1
Outputs: ORC6:KPNA1,KPNA6:KPNB1
Location: cytosol
Where:
  KPNA1,KPNA6:KPNB1 = complex of KPNA1,KPNA6, KPNB1
  KPNA1,KPNA6 = any of KPNA1, KPNA6
  ORC6:KPNA1,KPNA6:KPNB1 = complex of Orc6, KPNA1,KPNA6:KPNB1
PMID: 21555516
Leads to: step 5

Step 5: ORC6 is phosphorylated on T195
ORC6 is phosphorylated on threonine residue 195 (T195), a CDK target site, by an unidentified CDK (Ghosh et al. 2011).
Inputs: ATP + ORC6:KPNA1,KPNA6:KPNB1
Outputs: ADP + p-T195-ORC6:KPNA1,KPNA6:KPNB1
Location: cytosol
Where:
  p-T195-ORC6:KPNA1,KPNA6:KPNB1 = complex of p-T195-ORC6, KPNA1,KPNA6:KPNB1
  p-T195-ORC6: with O-phospho-L-threonine at 195
PMID: 21555516
Leads to: step 6

Step 6: ORC6 translocates to the nucleus
Phosphorylation at threonine residue T195 facilitates translocation of ORC6 to the nucleus (Ghosh et al. 2011). In the nucleus, ORC6 is thought to dissociate from the importin complex.
Inputs: p-T195-ORC6:KPNA1,KPNA6:KPNB1 [cytosol]
Outputs: p-T195-ORC6 [nucleoplasm] + KPNA1,KPNA6:KPNB1 [nucleoplasm]
PMID: 21555516
Leads to: step 10

Step 7: ORC1 translocates to the nucleus
ORC1 translocates to the nucleus independently of other ORC subunits. No association between ORC1 and importin alpha (KPNA) proteins has been detected. A single nuclear localization signal (NLS) is required for the nuclear retention of ORC1 (Ghosh et al. 2011).
Inputs: Orc1 [cytosol]
Outputs: Orc1 [nucleoplasm]
PMID: 21555516
Leads to: step 8, step 11

Step 8: ORC1 binds to DNA at origin of replication sites
Human ORC1 can associate with DNA origin of replication sites independently of other origin of replication complex (ORC) subunits (Hoshina et al. 2013; Eladl et al. 2021). Most human replication origins contain guanine (G)-rich sequences which may form G-quadruplex (G4) structures (Besnard et al. 2012). The region of human ORC1 involving amino acids 413-511 preferentially binds to G4 structures in the DNA over double-stranded DNA. G4 structures are retained even after ORC1 binding, suggesting that they may mediate recognition of replication origins by ORC1 (Hoshina et al. 2013; Eladl et al. 2021). Besides binding to nucleosome-free replication origin DNA, ORC1 interacts with neighboring nucleosomes (Hizume et al. 2013). The interaction of ORC1 with nucleosomes may require specific epigenetic marks on nucleosomes, and may be disrupted by ORC1 mutations associated with the Meier-Gorlin Syndrome (Zhang et al. 2015). In particular, a bromo adjacent homology (BAH) domain of ORC1 has been shown to bind to histone H4 dimethylated at lysine 21 (H4K20me2 mark), which is enriched at replication origins. Binding of ORC1 to H4K20me2 facilitates ORC1 binding to replication origins and ORC chromatin loading (Kuo et al. 2012, Zhang et al. 2015).
ORC1 localizes to condensed chromosomes during early mitosis (M phase) and serves as a nucleating center for the assembly of the ORC and, subsequently, the pre-replication complex. ORC1 remains associated with late replication origins throughout late G1. Upon S phase entry, ORC1 undergoes ubiquitin-mediated degradation, leading to dissociation of the ORC from chromatin (Kara et al. 2015).
Inputs: Orc1 + origin of replication
Outputs: ORC1:origin of replication
Location: nucleoplasm
Activated by: ORC1:H4K20Me2-nucleosome (active unit: Me2K21-HIST1H4 (H4C1))
Where:
  ORC1:origin of replication = complex of Orc1, origin of replication
  ORC1:H4K20Me2-nucleosome = complex of Orc1, H4K20Me2-nucleosome
  H4K20Me2-nucleosome = complex of 2 Me2K21-HIST1H4 (H4C1), 2 Histone H2B, 2 Histone H2A, 2 Histone H3
  Me2K21-HIST1H4 (H4C1): with N6,N6-dimethyl-L-lysine at 21
  Histone H2B = any of HIST1H2BK, HIST3H2BB, HIST1H2BA (H2BC1), HIST1H2BC (H2BC4), HIST1H2BD (H2BC5), HIST1H2BL, HIST1H2BN, HIST1H2BM, HIST1H2BB (H2BC3), HIST1H2BH (H2BC9), HIST1H2BO, HIST2H2BE, HIST1H2BJ, H2BFS (H2BC12L)
  Histone H2A = any of Histone H2A-Bbd (H2AB1), HIST1H2AB (H2AC4), HIST1H2AJ, HIST1H2AD (H2AC7), HIST1H2AC (H2AC6), HIST2H2AA3, HIST2H2AC, H2AFJ (H2AJ), H2AFV (H2AZ2), H2AFX (H2AX)
  Histone H3 = any of HIST1H3A (H3C1), HIST2H3A (H3C15), H3F3A (H3-3A)
PMID: 22751019, 24003239, 25784553, 23187890, 25689043, 23795651, 22398447, 33801762
Leads to: step 9

Step 9: Formation of ORC(1-5) complex
ORC1 binds to the ORC(2-5) complex in the nucleus to form a stable ORC(1-5) complex (Radichev et al. 2006; Ghosh et al. 2011). ORC1 is necessary for the association of the ORC(2-5) complex to chromatin (Radichev et al. 2006). The ORC(2-5) complex exhibits a tightly autoinhibited conformation, with the winged-helix domain (WHD) of ORC2 completely blocking the central DNA-binding channel. Binding of ORC1 remodels the WHD of ORC2, moving it away from the central channel and partially relieving the autoinhibition (Cheng et al. 2020, Jaremko et al. 2020). Several dynamic structures of the ORC(1-5) complex have been revealed by cryo-electron microscopy (cryoEM), which depend on the presence of DNA and ATP (Jaremko et al. 2020).
Inputs: ORC(2-5) + ORC1:origin of replication
Outputs: ORC(1-5):origin of replication
Location: nucleoplasm
Where:
  ORC(1-5):origin of replication = complex of ORC(1-5), origin of replication
  ORC(1-5) = complex of ORC(2-5), Orc1
PMID: 33298899, 32808929, 21555516, 16762929
Leads to: step 10

Step 10: Formation of ORC(1-6) complex
ORC6 associates with the ORC(1-5) complex to form the ORC(1-6) complex (Ghosh et al. 2011). The association of ORC6 with the ORC(1-5) complex is weak and it frequently does not co-immunoprecipitate with the other ORC(1-5) subunits. ORC4 is the only ORC(1-5) subunit that was shown to directly bind to ORC6 (Radichev et al. 2006). Formation of the ORC(2-6) complex was demonstrated in vitro, but its biological significance, if any, is unknown (Ghosh et al. 2011). Some ORC6 mutations reported in Meier-Gorlin syndrome were shown to interfere with ORC6 incorporation into the ORC (Balasov et al. 2015).
Inputs: p-T195-ORC6 + ORC(1-5):origin of replication
Outputs: ORC(1-6):origin of replication
Location: nucleoplasm
Where:
  ORC(1-6):origin of replication = complex of p-T195-ORC6, ORC(1-5):origin of replication
PMID: 21555516, 16762929, 26139588
Leads on, in another pathway, to: Association of Cyclin B/Cdk1 with replicative origin inhibits pre-RC formation (in E2F-enabled inhibition of pre-replication complex formation)

Step 11: ORC1 binds to H4K20me2
Besides binding to nucleosome-free replication origin DNA, ORC1 interacts with neighboring nucleosomes (Hizume et al. 2013). The interaction of ORC1 with nucleosomes may require specific epigenetic marks on nucleosomes, and may be disrupted by ORC1 mutations associated with the Meier-Gorlin Syndrome (Zhang et al. 2015). In particular, a bromo adjacent homology (BAH) domain of ORC1 has been shown to bind to histone H4 dimethylated at lysine 21 (H4K20me2 mark), which is enriched at replication origins. Binding of ORC1 to H4K20me2 facilitates ORC1 binding to replication origins and ORC chromatin loading (Kuo et al. 2012, Zhang et al. 2015).
Inputs: Orc1 + H4K20Me2-nucleosome
Outputs: ORC1:H4K20Me2-nucleosome
Location: nucleoplasm
PMID: 25689043, 22398447

Participating genes (37): H2AB1, H2AC14, H2AC18, H2AC20, H2AC4, H2AC6, H2AC7, H2AJ, H2AX, H2AZ2, H2BC1, H2BC11, H2BC12, H2BC12L, H2BC13, H2BC14, H2BC15, H2BC17, H2BC21, H2BC26, H2BC3, H2BC4, H2BC5, H2BC9, H3-3A, H3C1, H3C15, H4C1, KPNA1, KPNA6, KPNB1, ORC1, ORC2, ORC3, ORC4, ORC5, ORC6